# Cytosolic Ca2+ removal, SERCA
KEGG network element N01645, Homo sapiens
Type: Reference

## Definition
Ca2+(cyto) -- ATP2A -> Ca2+(er/sr)

## Steps
1) Ca2+(cyto) (Calcium cation) is converted or moved to Ca2+(er/sr) (Calcium cation) by ATP2A (ATP2A1, ATP2A2, ATP2A3).

## Metabolites
  Calcium cation (C00076)

## Genes
  ATP2A1; ATPase sarcoplasmic/endoplasmic reticulum Ca2+ transporting 1 (GeneID 487)
  ATP2A2; ATPase sarcoplasmic/endoplasmic reticulum Ca2+ transporting 2 (GeneID 488)
  ATP2A3; ATPase sarcoplasmic/endoplasmic reticulum Ca2+ transporting 3 (GeneID 489)

## Network maps
  Calcium signaling (nt06528)

## Pathways
  Calcium signaling pathway (hsa04020)

## References
  Berridge MJ. Calcium signalling remodelling and disease. Biochem Soc Trans 40:297-309 (2012) doi:10.1042/BST20110766
